Albendazole S-oxide (cpd01818) in ModelSEED biochemistry

formula C12H15N3O3S, charge 0, mass 281.0; SMILES CCCS(=O)c1ccc2[nH]c(NC(=O)OC)nc2c1; InChIKey VXTGHWHFYNYFFV-UHFFFAOYSA-N

Synonyms: (+-)-albendazole sulfoxide; ALBENDAZOLE-S-OXIDE; Ricobendazole; Rycobendazole; albendazole oxide; albendazole sulfoxide; methyl [5-(propylsulfinyl)-1H-benzimidazol-2-yl]carbamate

KEGG C02809; MetaCyc ALBENDAZOLE-S-OXIDE; ChEBI 16959

Formed in:
- NADPH + O2 + H+ + Albendazole => H2O + NADP + Albendazole S-oxide (rxn02635, EC 1.14.13.32)
- O2 + Albendazole + Reduced flavin <=> H2O + H+ + Albendazole S-oxide + Flavin (rxn44518, EC 1.14.14.73)
- O2 + Albendazole + reduced [NADPH--hemoprotein reductase] <=> H2O + H+ + Albendazole S-oxide + oxidized [NADPH--hemoprotein reductase] (rxn53990)